Reaction: Sphingosine kinase 1 + Dipalmitoyl phosphatidic acid <-> Enzyme-ligand complex (SABIO-RK)

Arabidopsis thaliana: sphinganine kinase (EC 2.7.1.91), SPHK1 (Q8L7L1). Source: Phosphatidic acid binds and stimulates Arabidopsis sphingosine kinases (PMID 21330371).
  Sphingosine kinase 1 + Dipalmitoyl phosphatidic acid => Enzyme-ligand complex